G1/S-specific cyclin-E1 (CCNE1, UniProt P24864)

Organism: Homo sapiens

Function:
Essential for the control of the cell cycle at the G1/S (start) transition.

Regulation:
[Cyclin-dependent kinase 2:Proliferating cell nuclear antigen:G1/S-specific cyclin-E1] activates (+) [Retinoblastoma-associated protein:Transcription factor E2F1]